Sh3gl2 (MGI:MGI:700009)
GO-CAM causal activity model. Organism: Mus musculus.

Annotated activities:
- Sh3gl2 acts causally upstream of or within synaptic vesicle endocytosis (occurs in CNS neuron (sensu Vertebrata); occurs in hippocampus CA3) [PMID 19481455]
- Sh3gl2 acts causally upstream of or within regulation of receptor internalization [PMID 16164598]
- Sh3gl2 has protein binding; input Synj1 [PMID 18093523]
- Sh3gl2 has protein binding [PMID 16164598]
- Sh3gl2 has protein binding; input Dnm1 [PMID 19481455]
- Sh3gl2 has protein binding; input Prkn [PMID 20064468]
- Sh3gl2 has protein binding; input Ophn1 [PMID 19481455]